3,5,7,9,11,13-hexaoxotetradecanoyl-[ACP] (cpd42967) in ModelSEED biochemistry

Formed in:
- Acetyl-CoA + 6 H+ + 6 Malonyl-CoA + ACP <=> 7 CoA + 6 CO2 + 3,5,7,9,11,13-hexaoxotetradecanoyl-[ACP] (rxn55696)
Consumed in:
- 3,5,7,9,11,13-hexaoxotetradecanoyl-[ACP] <=> H2O + ACP + dehydrocitreoisocoumarin (rxn55698)